Canonical aryl-hydrocarbon receptor (AhR) pathway
The Landscape of AhR Regulators and Coregulators to Fine-Tune AhR Functions. Marco Gargaro, et al. Int J Mol Sci. 2021 Jan;22(2):757. PMC7828596, F1

The canonical aryl-hydrocarbon receptor (AhR) pathway. AhR ligands from different sources can cross the plasma membrane and bind to AhR. This allows the translocation of the ligand–receptor complex to the nucleus. In the nucleus, AhR heterodimerizes with its partner ARNT (AhR Nuclear Translocator, also called HIF-1β). The heterodimer binds specific DNA regions located in the promoter of target genes, named dioxin response elements (DRE). AhR-ARNT induces the transcription of target genes, including members of the Cyp1a and Cyp1b families, by the recruitment of various coactivators, such as CBP/p300 (cAMP response element-binding protein) and SRC-1 (steroid receptor coactivator 1). AhRR further suppresses AhR transcriptional activity. Then, after being exported out of the nucleus, AhR is rapidly degraded in the cytoplasmic compartment by the proteasome.

Possible Homo sapiens genes, matched automatically to the figure's text: AIP, ARNT, AHR, GSTA1, AHRR, EPHX1
